Curated chemical-gene interactions, Comparative Toxicogenomics Database
Organism: Rattus norvegicus

Effects on cell and tissue processes:
- [Cisplatin affects carbohydrate metabolic process] which results in increased abundance of the compound, in Serum (PMID 39182635)

Compound: galactonic acid (MeSH C012991)
